Pathway figure: The NFE2L2 pathway in fibroblasts
Paper: Signaling Pathways, Chemical and Biological Modulators of Nucleotide Excision Repair: The Faithful Shield against UV Genotoxicity. F. Kobaisi, et al. Oxid Med Cell Longev. 2019;2019:4654206. PMC6702832, Figure 7
Possible Homo sapiens genes, matched automatically to the figure's text: SFN, NFE2L2, MAPK14, MAF

Caption: Modulation of the NFE2L2 pathway in fibroblasts. The NFE2L2 pathway in fibroblasts can be either activated or inhibited depending on the administered compound. ROS, eotaxin, and curcumin mediate the release of NFE2L2 from the inhibitor KEAP1. Flavone via the activation of MAPK1 facilitates the phosphorylation of NFE2L2. In addition, Mrp1 removes glutathione conjugates to drugs in a NFE2L2-dependent manner. However, TGFβ signaling inhibits NFE2L2 activity which can be counteracted by the administration of SFN. Finally, the fibroblast caveolae can also inhibit NFE2L2 function preventing the expression of antioxidant enzymes that require the translocation of a NFE2L2 transcription factor to the nucleus and its interaction with MAF.
